EC 1.14.14.149: 5-epiaristolochene 1,3-dihydroxylase (BRENDA)
Reaction: + 2 [reduced NADPH-hemoprotein reductase] + 2 O2 = + 2 [oxidized NADPH-hemoprotein reductase] + 2 H2O
Synonyms: 5-epi-aristolochene dihydroxylase, 5-epi-aristolochene-1,3-dihydroxylase, 5EAH, CA01g05990, CA12g05070, EAH, EC 1.14.13.119, epi-aristolochene-1,3-dihydroxylase

Protein:
- Nicotiana benthamiana [Rin 2020]
- cvs. CM334 and ECW30R; Capsicum annuum [Lee 2017]
- CYP71D20 (Q94FM7); Nicotiana tabacum [Ralston 2001, Greenhagen 2003, Takahashi 2005]

Natural substrates and products:
- 1-deoxycapsidiol + [reduced NADPH-hemoprotein reductase] + O2 -> capsidiol + [oxidized NADPH-hemoprotein reductase] + H2O; Nicotiana tabacum [Greenhagen 2003]
- 3-deoxycapsidiol + [reduced NADPH-hemoprotein reductase] + O2 -> capsidiol + [oxidized NADPH-hemoprotein reductase] + H2O; Nicotiana tabacum [Greenhagen 2003]
- 5-epiaristolochene + 2 [reduced NADPH-hemoprotein reductase] + 2 O2 -> capsidiol + 2 [oxidized NADPH-hemoprotein reductase] + 2 H2O; Nicotiana tabacum [Greenhagen 2003]
- 5-epiaristolochene + [reduced NADPH-hemoprotein reductase] + O2 -> 1-deoxycapsidiol + [oxidized NADPH-hemoprotein reductase] + H2O; Nicotiana tabacum [Greenhagen 2003]
- 5-epiaristolochene + [reduced NADPH-hemoprotein reductase] + O2 -> 3-deoxycapsidiol + [oxidized NADPH-hemoprotein reductase] + H2O (3-deoxycapsidiol is a reaction product when EAH is incubated with high concentrations (above 0.4 mM) of the 5-epiaristolochene substrate); Nicotiana tabacum [Greenhagen 2003]
- premnaspirodiene + [reduced NADPH-hemoprotein reductase] + O2 -> solavetivone + [oxidized NADPH-hemoprotein reductase] + H2O; Nicotiana tabacum [Greenhagen 2003]

Substrates and products:
- 1beta-hydroxy-5-epiaristolochene + [reduced NADPH-hemoprotein reductase] + O2 -> capsidiol + [oxidized NADPH-hemoprotein reductase] + H2O (the catalytic efficiency for 1beta-hydroxy-5-epiaristolochene is about 10times greater than that for 3alpha-hydroxy-5-epiaristolochene); Nicotiana tabacum [Takahashi 2005]
- 3alpha-hydroxy-5-epiaristolochene + [reduced NADPH-hemoprotein reductase] + O2 -> capsidiol + [oxidized NADPH-hemoprotein reductase] + H2O (the catalytic efficiency for 3alpha-hydroxy-5-epiaristolochene is about 10times lower than that for 1beta-hydroxy-5-epiaristolochene); Nicotiana tabacum [Takahashi 2005]
- 5-epiaristolochene + 2 [reduced NADPH-hemoprotein reductase] + 2 O2 -> capsidiol + 2 [oxidized NADPH-hemoprotein reductase] + 2 H2O; Nicotiana tabacum [Ralston 2001, Takahashi 2005]
- 5-epiaristolochene + 2 [reduced NADPH-hemoprotein reductase] + 2 O2 -> capsidiol + 2 [oxidized NADPH-hemoprotein reductase] + 2 H2O (EAH mediates regio- and stereospecific hydroxylations at the C1 and C3 positions of 5-epi-aristolochene); Nicotiana tabacum [Greenhagen 2003]
- 5-epiaristolochene + [reduced NADPH-hemoprotein reductase] + O2 -> 1beta-hydroxy-5-epiaristolochene + [oxidized NADPH-hemoprotein reductase] + H2O (the release of an 1beta-hydroxy-5-epiaristolochene intermediate at high 5-epiaristolochene concentrations and a 10fold catalytic preference for 1beta-hydroxy-5-epiaristolochene versus 3alpha-hydroxy-5-epiaristolochene is indicative of a preferred reaction order of hydroxylation at C-1, followed by that at C-3); Nicotiana tabacum [Takahashi 2005]
- 5-epiaristolochene + [reduced NADPH-hemoprotein reductase] + O2 -> 3-deoxycapsidiol + [oxidized NADPH-hemoprotein reductase] + H2O; Nicotiana tabacum [Greenhagen 2003]

Cofactors:
- heme; Nicotiana tabacum [Ralston 2001, Greenhagen 2003, Takahashi 2005]

Activators (+):
- dimethyl sulfoxide (maximum conversion of 5-epiaristolochene to capsidiol activity is observed at final concentrations of 2-5% (v/v) dimethyl sulfoxide); Nicotiana tabacum [Takahashi 2005]

Inhibitors (-):
- Ancymidol (dose-dependent inhibition with more than 80% by 0.075 mM ancymidol); Nicotiana tabacum [Ralston 2001]
- dimethyl sulfoxide (conversion of 5-epiaristolochene to capsidiol activity is inhibited at concentrations above 10% (v/v) dimethyl sulfoxide); Nicotiana tabacum [Takahashi 2005]
- ketoconazole (dose-dependent inhibition with 95% inhibition at 0.1 mM ketoconazole); Nicotiana tabacum [Ralston 2001]

IC50:
- 0.025 mM for Ancymidol (pH and temperature not specified in the publication); Nicotiana tabacum [Ralston 2001]
- 0.025 mM for ketoconazole (pH and temperature not specified in the publication); Nicotiana tabacum [Ralston 2001]

KM:
- 0.00174 mM for 1beta-hydroxy-5-epiaristolochene (wild type enzyme, the reaction product is capsidiol, in 100 mM Tris-HCl (pH 7.5), at 30°C); Nicotiana tabacum [Takahashi 2005]
- 0.0062 mM for 1beta-hydroxy-5-epiaristolochene (mutant enzyme S368A, the reaction product is capsidiol, in 100 mM Tris-HCl (pH 7.5), at 30°C); Nicotiana tabacum [Takahashi 2005]
- 0.00997 mM for 1beta-hydroxy-5-epiaristolochene (mutant enzyme S368T, the reaction product is capsidiol, in 100 mM Tris-HCl (pH 7.5), at 30°C); Nicotiana tabacum [Takahashi 2005]
- 0.01518 mM for 5-epiaristolochene (mutant enzyme S368T, the reaction product is capsidiol, in 100 mM Tris-HCl (pH 7.5), at 30°C); Nicotiana tabacum [Takahashi 2005]
- 0.01672 mM for 5-epiaristolochene (mutant enzyme S386V, the reaction product is 1beta-hydroxy-5-epiaristolochene, in 100 mM Tris-HCl (pH 7.5), at 30°C); Nicotiana tabacum [Takahashi 2005]
- 0.01918 mM for 5-epiaristolochene (wild type enzyme, the reaction product is capsidiol, in 100 mM Tris-HCl (pH 7.5), at 30°C); Nicotiana tabacum [Takahashi 2005]
- 0.02124 mM for 1beta-hydroxy-5-epiaristolochene (mutant enzyme I486A, the reaction product is capsidiol, in 100 mM Tris-HCl (pH 7.5), at 30°C); Nicotiana tabacum [Takahashi 2005]
- 0.02267 mM for 5-epiaristolochene (mutant enzyme S368A, the reaction product is capsidiol, in 100 mM Tris-HCl (pH 7.5), at 30°C); Nicotiana tabacum [Takahashi 2005]
- 0.03863 mM for 5-epiaristolochene (mutant enzyme S386C, the reaction product is 1beta-hydroxy-5-epiaristolochene, in 100 mM Tris-HCl (pH 7.5), at 30°C); Nicotiana tabacum [Takahashi 2005]
- 0.0688 mM for 5-epiaristolochene (mutant enzyme I486A, the reaction product is 1beta-hydroxy-5-epiaristolochene, in 100 mM Tris-HCl (pH 7.5), at 30°C); Nicotiana tabacum [Takahashi 2005]

kcat:
- 0.037 s-1 for 5-epiaristolochene (mutant enzyme S368T, the reaction product is capsidiol, in 100 mM Tris-HCl (pH 7.5), at 30°C); Nicotiana tabacum [Takahashi 2005]
- 0.132 s-1 for 1beta-hydroxy-5-epiaristolochene (mutant enzyme I486A, the reaction product is capsidiol, in 100 mM Tris-HCl (pH 7.5), at 30°C); Nicotiana tabacum [Takahashi 2005]
- 0.154 s-1 for 5-epiaristolochene (mutant enzyme S368A, the reaction product is capsidiol, in 100 mM Tris-HCl (pH 7.5), at 30°C); Nicotiana tabacum [Takahashi 2005]
- 0.278 s-1 for 5-epiaristolochene (mutant enzyme S386C, the reaction product is 1beta-hydroxy-5-epiaristolochene, in 100 mM Tris-HCl (pH 7.5), at 30°C); Nicotiana tabacum [Takahashi 2005]
- 0.293 s-1 for 5-epiaristolochene (mutant enzyme I486A, the reaction product is 1beta-hydroxy-5-epiaristolochene, in 100 mM Tris-HCl (pH 7.5), at 30°C); Nicotiana tabacum [Takahashi 2005]
- 0.482 s-1 for 1beta-hydroxy-5-epiaristolochene (mutant enzyme S368T, the reaction product is capsidiol, in 100 mM Tris-HCl (pH 7.5), at 30°C); Nicotiana tabacum [Takahashi 2005]
- 0.493 s-1 for 5-epiaristolochene (wild type enzyme, the reaction product is capsidiol, in 100 mM Tris-HCl (pH 7.5), at 30°C); Nicotiana tabacum [Takahashi 2005]
- 0.553 s-1 for 5-epiaristolochene (mutant enzyme S386V, the reaction product is 1beta-hydroxy-5-epiaristolochene, in 100 mM Tris-HCl (pH 7.5), at 30°C); Nicotiana tabacum [Takahashi 2005]
- 0.581 s-1 for 1beta-hydroxy-5-epiaristolochene (mutant enzyme S368A, the reaction product is capsidiol, in 100 mM Tris-HCl (pH 7.5), at 30°C); Nicotiana tabacum [Takahashi 2005]
- 0.582 s-1 for 1beta-hydroxy-5-epiaristolochene (wild type enzyme, the reaction product is capsidiol, in 100 mM Tris-HCl (pH 7.5), at 30°C); Nicotiana tabacum [Takahashi 2005]

kcat/KM:
- 2.4 mM-1 s-1 for 5-epiaristolochene (mutant enzyme S368T, the reaction product is capsidiol, in 100 mM Tris-HCl (pH 7.5), at 30°C); Nicotiana tabacum [Takahashi 2005]
- 25.7 mM-1 s-1 for 5-epiaristolochene (wild type enzyme, the reaction product is capsidiol, in 100 mM Tris-HCl (pH 7.5), at 30°C); Nicotiana tabacum [Takahashi 2005]
- 33.1 mM-1 s-1 for 5-epiaristolochene (mutant enzyme S386V, the reaction product is 1beta-hydroxy-5-epiaristolochene, in 100 mM Tris-HCl (pH 7.5), at 30°C); Nicotiana tabacum [Takahashi 2005]
- 334.4 mM-1 s-1 for 1beta-hydroxy-5-epiaristolochene (wild type enzyme, the reaction product is capsidiol, in 100 mM Tris-HCl (pH 7.5), at 30°C); Nicotiana tabacum [Takahashi 2005]
- 4.3 mM-1 s-1 for 5-epiaristolochene (mutant enzyme I486A, the reaction product is 1beta-hydroxy-5-epiaristolochene, in 100 mM Tris-HCl (pH 7.5), at 30°C); Nicotiana tabacum [Takahashi 2005]
- 48.3 mM-1 s-1 for 1beta-hydroxy-5-epiaristolochene (mutant enzyme S368T, the reaction product is capsidiol, in 100 mM Tris-HCl (pH 7.5), at 30°C); Nicotiana tabacum [Takahashi 2005]
- 6.2 mM-1 s-1 for 1beta-hydroxy-5-epiaristolochene (mutant enzyme I486A, the reaction product is capsidiol, in 100 mM Tris-HCl (pH 7.5), at 30°C); Nicotiana tabacum [Takahashi 2005]
- 6.8 mM-1 s-1 for 5-epiaristolochene (mutant enzyme S368A, the reaction product is capsidiol, in 100 mM Tris-HCl (pH 7.5), at 30°C); Nicotiana tabacum [Takahashi 2005]
- 7.2 mM-1 s-1 for 5-epiaristolochene (mutant enzyme S386C, the reaction product is 1beta-hydroxy-5-epiaristolochene, in 100 mM Tris-HCl (pH 7.5), at 30°C); Nicotiana tabacum [Takahashi 2005]
- 93.7 mM-1 s-1 for 1beta-hydroxy-5-epiaristolochene (mutant enzyme S368A, the reaction product is capsidiol, in 100 mM Tris-HCl (pH 7.5), at 30°C); Nicotiana tabacum [Takahashi 2005]

Function:
- evolution (the enzyme is encoded by gene EAH which belongs to the multigene family EAS/EAH); Capsicum annuum [Lee 2017]
- metabolism (the enzyme is involved in biosynthesis of capsidiol. Capsidiol accumulation is essential for nonhost resistance of pepper against Phytophthora infestans infection); Capsicum annuum [Lee 2017]

Expression:
- up-regulated (after an apparent lag phase of 8 h, a rapid induction of hydroxylase activity is observed 10 to 15 h after elicitor addition (cellulase or paraciticein) to the cell cultures, reaching a maximum by 18 h followed by a rather gradual decline of 10 to 20% over the next 8 h); Nicotiana tabacum [Ralston 2001]
- up-regulated (expression is significantly upregulated after inoculation with Phytophthora infestans, or treatment with the INF1 elicitor of Phytophthora infestans. Wound-induced protein kinase WIPK and salicylic-acid-induced protein kinase SIPK and its homolog NTN4 are involved in transcriptional upregulation of 5-epi-aristolochene dihydroxylase genes); Nicotiana benthamiana [Rin 2020]
- up-regulated (pathogen Phytophthora infestans isolates T30-4 and NL07434 highly induce the enzyme expression in Capsicum annuum, transcriptome analysis, overview); Capsicum annuum [Lee 2017]

Variants:
- I468A (the mutant produces significant amounts 1beta-hydroxy-5-epiaristolochene, but negligible amounts of capsidiol from 5-epiaristolochene); Nicotiana tabacum [Takahashi 2005]
- S368A (the mutant retains its ability to fully convert 5-epiaristolochene to capsidiol, but the turnover rates for capsidiol formation is 3-13times lower compared with that of the wild type enzyme and is also able to convert 1beta-hydroxy-5-epiaristolochene to capsidiol with kcat values comparable with that of wild type enzyme, but with Km values for 1beta-hydroxy-5-epiaristolochene 4-6times greater compared with that of wild type); Nicotiana tabacum [Takahashi 2005]
- S368C (the mutant exhibits wild type catalytic efficiency for 1beta-hydroxy-5-epiaristolochene biosynthesis, but is devoid of the successive hydroxylation activity for capsidiol biosynthesis); Nicotiana tabacum [Takahashi 2005]
- S368F (devoid of any hydroxylase activity for 5-epiaristolochene or 1beta-hydroxy-5-epiaristolochene); Nicotiana tabacum [Takahashi 2005]
- S368I (devoid of any hydroxylase activity for 5-epiaristolochene or 1beta-hydroxy-5-epiaristolochene); Nicotiana tabacum [Takahashi 2005]
- S368T (the mutant retains its ability to fully convert 5-epiaristolochene to capsidiol, but the turnover rates for capsidiol formation is 3-13times lower compared with that of the wild type enzyme and is also able to convert 1beta-hydroxy-5-epiaristolochene to capsidiol with kcat values comparable with that of wild type enzyme, but with Km values for 1beta-hydroxy-5-epiaristolochene 4-6times greater compared with that of wild type); Nicotiana tabacum [Takahashi 2005]
- S368V (the mutant exhibits wild type catalytic efficiency for 1beta-hydroxy-5-epiaristolochene biosynthesis, but is devoid of the successive hydroxylation activity for capsidiol biosynthesis, the mutant catalyzes the relative equal biosynthesis of 1beta-hydroxy-5-epiaristolochene, 2beta-hydroxy-5-epiaristolochene, and 3beta-hydroxy-5-epiaristolochene from 5-epiaristolochene with wild type efficiency and converts about 1.5% of these monohydroxylated products to their respective ketone forms); Nicotiana tabacum [Takahashi 2005]

Cloning:
- expressed in a WAT11 line of yeast; Nicotiana tabacum [Greenhagen 2003]
- expressed in WAT11 yeast strain; Nicotiana tabacum [Takahashi 2005]
- gene EAH, quantitative RT-PCR enzyme expression analysis, phylogenetic analysis; Capsicum annuum [Lee 2017]

Names used:
- 5-epi-aristolochene dihydroxylase; Nicotiana tabacum [Greenhagen 2003]
- 5-epi-aristolochene-1,3-dihydroxylase; Nicotiana tabacum [Ralston 2001]
- 5EAH; Nicotiana tabacum [Ralston 2001]
- EAH; Nicotiana tabacum, Capsicum annuum, Nicotiana benthamiana [Greenhagen 2003, Takahashi 2005, Lee 2017, Rin 2020]
- epi-aristolochene-1,3-dihydroxylase; Capsicum annuum [Lee 2017]

References:
[Ralston 2001] Ralston, L.; Kwon, S.T.; Schoenbeck, M.; Ralston, J.; Schenk, D.J.; Coates, R.M.; Chappell, J. Cloning, heterologous expression, and functional characterization of 5-epi-aristolochene-1,3-dihydroxylase from tobacco (Nicotiana tabacum) (2001), Arch. Biochem. Biophys., 393, 222-235.
[Greenhagen 2003] Greenhagen, B.T.; Griggs, P.; Takahashi, S.; Ralston, L.; Chappell, J. Probing sesquiterpene hydroxylase activities in a coupled assay with terpene synthases (2003), Arch. Biochem. Biophys., 409, 385-394.
[Takahashi 2005] Takahashi, S.; Zhao, Y.; O'Maille, P.E.; Greenhagen, B.T.; Noel, J.P.; Coates, R.M.; Chappell, J. Kinetic and molecular analysis of 5-epiaristolochene 1,3-dihydroxylase, a cytochrome P450 enzyme catalyzing successive hydroxylations of sesquiterpenes (2005), J. Biol. Chem., 280, 3686-3696.
[Lee 2017] Lee, H.A.; Kim, S.; Kim, S.; Choi, D. Expansion of sesquiterpene biosynthetic gene clusters in pepper confers nonhost resistance to the Irish potato famine pathogen (2017), New Phytol., 215, 1132-1143 .
[Rin 2020] Rin, S.; Imano, S.; Camagna, M.; Suzuki, T.; Tanaka, A.; Sato, I.; Chiba, S.; Kawakita, K.; Takemoto, D. Expression profiles of genes for enzymes involved in capsidiol production in Nicotiana benthamiana (2020), J. Gen. Plant Pathol., 86, 340-349 .